beta-cyclocitral
Apis mellifera, Comparative Toxicogenomics Database, MeSH C516118

Beta-cyclocitral results in increased activity of protein:
- HSTRPA (PMID 29445768)

Interactions in context:
- [beta-cyclocitral results in increased activity of HSTRPA protein] which results in increased uptake of Calcium (PMID 29445768)
